FSHB: pathway-derived functional interactions
Reactome functional interaction network. Organism: Homo sapiens.

FSHB is acted on by [catalysis, same complex, same reaction, shared input] GNAS.
FSHB is acted on by [catalysis, same complex, shared input] GNB1, GNG2.
FSHB is acted on by [catalysis, shared input] ADORA2B.
FSHB is acted on by [expression control] SMAD4.
FSHB is functionally linked, without direction, to [activation, inhibition] INHBA, INHBB, INHBC, INHBE.
FSHB is functionally linked, without direction, to [same complex, same reaction, shared input] FSHR.
FSHB is functionally linked, without direction, to [same complex, same reaction] GNGT1.
FSHB is functionally linked, without direction, to [same complex, shared input] CGA.
FSHB is inhibited by (-) [inhibition] INHA.